Relations of Homo sapiens RN7SL2 in Comparative Toxicogenomics Database, through Pathway Commons

RN7SL2 is affected by aristolochic acid A [PMID 33212167]; bisphenol A [PMID 29718440, 36232920]; doxorubicin [PMID 29803840]; perfluorooctanoic acid [PMID 27153767]; picene [PMID 32251684].